MNXR190432: 3 AMP transport inout via proton symport

Reaction: PMF [side 1] + 3'-AMP [side 1] = PMF [side 2] + 3'-AMP [side 2]
Mass and charge balanced. Transport between compartments.
Compounds:
- PMF (MNXM01; mnx:PMF), H, charge 1, SMILES [H+]
- 3'-AMP (MNXM1102173; chebi:60880), C10H12N5O7P, charge -2, SMILES NC1=NC=NC2=C1N=CN2[C@@H]1O[C@H](CO)[C@@H](OP(=O)([O-])[O-])[C@H]1O

The same reaction in each source database:
- BiGG 3AMPt6 (3 AMP transport inout via proton symport): H+ [cytosol] + 3  AMP C10H12N5O7P [cytosol] = 3  AMP C10H12N5O7P [extracellular] + H+ [extracellular]
- ModelSEED rxn05476 (3'-AMP transport in/out via proton symport; 3AMPt6): H+ [outside] + 3'-AMP [outside] = H+ [inside] + 3'-AMP [inside]
